RHEA:47156: 7alpha,25-dihydroxycholesterol + NAD(+) = 7alpha,25-dihydroxy-4-cholesten-3-one + NADH + H(+)

Left side:
- 7alpha,25-dihydroxycholesterol [7α,25-dihydroxycholesterol]: CHEBI:37623; formula C27H46O3, charge 0; SMILES C[C@H](CCCC(C)(C)O)[C@H]1CC[C@H]2[C@@H]3[C@H](O)C=C4C[C@@H](O)CC[C@]4(C)[C@H]3CC[C@]12C
- NAD(+) [NAD(1−)]: CHEBI:57540; formula C21H26N7O14P2, charge -1; SMILES NC(=O)c1ccc[n+]([C@@H]2O[C@H](COP(=O)([O-])OP(=O)([O-])OC[C@H]3O[C@@H](n4cnc5c(N)ncnc54)[C@H](O)[C@@H]3O)[C@@H](O)[C@H]2O)c1
Right side:
- 7alpha,25-dihydroxy-4-cholesten-3-one [7α,25-dihydroxy-4-cholesten-3-one]: CHEBI:81013; formula C27H44O3, charge 0; SMILES C[C@H](CCCC(C)(C)O)[C@H]1CC[C@H]2[C@@H]3[C@H](O)CC4=CC(=O)CC[C@]4(C)[C@H]3CC[C@]12C
- NADH [NADH(2−)]: CHEBI:57945; formula C21H27N7O14P2, charge -2; SMILES NC(=O)C1=CN([C@@H]2O[C@H](COP(=O)([O-])OP(=O)([O-])OC[C@H]3O[C@@H](n4cnc5c(N)ncnc54)[C@H](O)[C@@H]3O)[C@@H](O)[C@H]2O)C=CC1
- H(+) [hydron]: CHEBI:15378; formula H, charge 1; SMILES [H+]
Reaction SMILES (left to right): [H][C@]12CC[C@@]3(C)[C@@]([H])(CC[C@]3([H])[C@H](C)CCCC(C)(C)O)[C@]1([H])[C@H](O)/C=C1/C[C@@H](O)CC[C@@]12C.NC(=O)C1=CC=C[N+]([C@@H]2O[C@H](COP(=O)([O-])OP(=O)([O-])OC[C@H]3O[C@@H](N4C=NC5=C4N=CN=C5N)[C@H](O)[C@@H]3O)[C@@H](O)[C@H]2O)=C1>>[H][C@]12CC[C@@]3(C)[C@@]([H])(CC[C@]3([H])[C@H](C)CCCC(C)(C)O)[C@]1([H])[C@H](O)CC1=CC(=O)CC[C@@]12C.NC(=O)C1=CN([C@@H]2O[C@H](COP(=O)([O-])OP(=O)([O-])OC[C@H]3O[C@@H](N4C=NC5=C4N=CN=C5N)[C@H](O)[C@@H]3O)[C@@H](O)[C@H]2O)C=CC1.[H+]
Status: approved, chemically balanced.
Cross-references: KEGG R08723

Enzymes curated in Swiss-Prot (3 proteins, 3 organisms):
- Homo sapiens (Human): HSD3B7, 3 beta-hydroxysteroid dehydrogenase type 7 (Q9H2F3; physiological direction left-to-right; experimental; PMID:11067870)
- Mus musculus (Mouse): Hsd3b7, 3 beta-hydroxysteroid dehydrogenase type 7 (Q9EQC1; physiological direction left-to-right; experimental; PMID:11067870)
- Rattus norvegicus (Rat): Hsd3b7, 3 beta-hydroxysteroid dehydrogenase type 7 (O35048; physiological direction left-to-right; by similarity)

Literature: PMID:11067870, PMID:12679481
